L-alanine-D-glutamate-meso-2,6-diaminoheptanedioate (cpd15386) in ModelSEED biochemistry

formula C15H25N4O8, charge -1, mass 389.0

BiGG LalaDgluMdap

Formed in:
- H2O [inside] + ATP [inside] + L-alanine-D-glutamate-meso-2,6-diaminoheptanedioate [outside] => ADP [inside] + Phosphate [inside] + H+ [inside] + L-alanine-D-glutamate-meso-2,6-diaminoheptanedioate [inside] (rxn08003)
- L-alanine-D-glutamate-meso-2,6-diaminoheptanedioate [inside] <=> L-alanine-D-glutamate-meso-2,6-diaminoheptanedioate [outside] (rxn08004)
- H2O + L-alanine-D-glutamate-meso-2,6-diaminoheptanedioate-D-alanine <=> D-Alanine + L-alanine-D-glutamate-meso-2,6-diaminoheptanedioate (rxn08007)
- H2O + N-Acetyl-D-glucosamine(anhydrous)N-Acetylmuramyl-tripeptide <=> L-alanine-D-glutamate-meso-2,6-diaminoheptanedioate + N-Acetyl-D-glucosamine(anhydrous)N-Acetylmuramic acid (rxn08073)
- H2O + 1,6-anhydrous-N-Acetylmuramyl-tripeptide <=> 2 H+ + L-alanine-D-glutamate-meso-2,6-diaminoheptanedioate + 1,6-anhydrous-N-Acetylmuramate (rxn08123)
Consumed in:
- H2O + L-alanine-D-glutamate-meso-2,6-diaminoheptanedioate <=> meso-2,6-Diaminopimelate + L-alanine-D-glutamate (rxn08773)
- ATP + UDP-MurNAc + L-alanine-D-glutamate-meso-2,6-diaminoheptanedioate <=> ADP + Phosphate + H+ + UDP-N-acetylmuramoyl-L-alanyl-D-gamma-glutamyl-meso-2-6-diaminopimelate (rxn09358)